Published model iRS1597: pyruvate fermentation to ethanol II
Organism: Arabidopsis thaliana
1 reaction and 1 gene.
The model file names no subsystems; reactions are grouped by the subsystem or pathway that their identifiers have in BiGG, VMH, KEGG or MetaCyc, so a group may be only a fragment of its pathway.

1. pyruvate carboxy-lyase (acetaldehyde-forming)
   Pyruvate + H+ <-> CO2 + Acetaldehyde  (cytoplasm)
   Genes: AT4G33070